# GDF6 mutation
KEGG variant 392255v1, Homo sapiens
Type: Loss of function
Gene: GDF6  growth differentiation factor 6

Variations:
- mutations; OmimVar: 601147

Networks:
- TGFB signaling (nt06507)

Diseases:
- Multiple synostosis syndrome (H00484)

References:
- Wang J et al. A New Subtype of Multiple Synostoses Syndrome Is Caused by a Mutation in GDF6 That Decreases Its Sensitivity to Noggin and Enhances Its Potency as a BMP Signal. J Bone Miner Res 31:882-9 (2016) doi:10.1002/jbmr.2761
